Ferrum@albumin assembled nanoclusters inhibit NFKB signaling pathway for NIR enhanced acute lung injury immunotherapy
Ferrum@albumin assembled nanoclusters inhibit NF-κB signaling pathway for NIR enhanced acute lung injury immunotherapy. Xiaoxuan Guan, et al. Acta Pharm Sin B. 2025 Nov;15(11). PMC12648104, F1

Schematic illustration of the preparation of BF, and the strategy of BF + NIR for ALI immunotherapy via the synergistic effects of intracellular ROS scavenging, inflammatory factors expression downregulation, macrophage M2 directional polarization, NF-κB pathway inhibition, CD4+/CD8+ ratio increase, and tissue repair factors upregulation to reprogram lung redox homeostasis, activate immunoregulation and accelerate lung tissue repair

Candidate Homo sapiens genes, from OCR of the figure and alias matching: CAT, CD86, CD4
